3-deoxy-D-manno-octulosonate biosynthesis in Yersinia pseudotuberculosis serotype O:3 (strain YPIII)

Class: Carbohydrate biosynthesis

Sub-pathway: 3-deoxy-D-manno-octulosonate from D-ribulose 5-phosphate
Step 2 of 3: 2-dehydro-3-deoxyphosphooctonate aldolase, gene kdsA (YPK_2175), UniProt B1JM81, EC 2.5.1.55
  D-arabinose 5-phosphate + phosphoenolpyruvate + H2O = 3-deoxy-alpha-D-manno-2-octulosonate-8-phosphate + phosphate [RHEA:14053]
  Location: Cytoplasm
  Evidence for the pathway: by sequence model
